Pathway figure: Cellular metabolism and disease: what do metabolic outliers teach us?
Paper: Cellular metabolism and disease: what do metabolic outliers teach us?. Ralph J. DeBerardinis, et al. Cell. ;148(6):1132-1144. PMC3337773, F4

Caption: (A) Analysis of metabolism is similar in principle to the analysis of traffic patterns, with many of the same uncertainties. The high “flux” on a four-lane highway leads to a low density of cars, all of which travel unimpeded southward. Upon exiting the highway, drivers experience reduced flux because of the traffic light, akin to mutation or under-expression of a metabolic enzyme. This causes an increased density of cars north of the light. Flux downstream of the block is unimpeded. Note that red cars on the two-lane road also merge with black cars, leading to a reduced fraction of red cars downstream of the intersection. The sum effect of these factors on overall flux is demonstrated by counting the cars that pass the checkered flags. On the highway, 1000 cars, all red, pass in one hour. On the two-lane road, only 200 cars pass, and only half are red.(B) Simple schematic of metabolic flux analysis. Glucose labeled with 13C at positions 1 and 6 (red asterisks) is given via injection or oral administration to a subject, which metabolizes it. After a period of time, tissue or body fluids are sampled to determine the abundance of various metabolites, the fraction of the metabolite that contains 13C, and the position(s) of 13C within the molecule. Data are acquired using mass spectrometry or NMR spectroscopy. Mathematical models are then applied to translate the data into metabolic flux. In this example, labeling of lactate and acetyl-CoA are examined. The pathways producing these two metabolites diverge at pyruvate. LDH, a highly active enzyme, rapidly converts pyruvate to lactate, resulting in a very high enrichment in the lactate pool in a short time. Meanwhile, two factors conspire to reduce enrichment in acetyl-CoA. First, this pathway involves PDH, a highly regulated and less active enzyme. Second, entry of carbon from unlabeled nutrients contributes to the acetyl-CoA pool, reducing the fraction of acetyl-CoA molecules containing 13C from glucose.
